Equation: an alpha-Kdo-(2->6)-lipid IVA + CMP-3-deoxy-beta-D-manno-octulosonate = an alpha-Kdo-(2->4)-alpha-Kdo-(2->6)-lipid IVA + CMP + H(+)
Left side:
- an alpha-Kdo-(2->6)-lipid IVA [a Kdo-lipid IVA(5−)]: CHEBI:176428; formula C32H45N2O30P2R4, charge -5; SMILES *[C@@H](O)CC(=O)N[C@H]1[C@H](OC[C@H]2O[C@H](OP(=O)([O-])[O-])[C@H](NC(=O)C[C@@H](*)O)[C@@H](OC(=O)C[C@@H](*)O)[C@@H]2O)O[C@H](CO[C@]2(C(=O)[O-])C[C@@H](O)[C@@H](O)[C@@H]([C@H](O)CO)O2)[C@@H](OP(=O)([O-])[O-])[C@@H]1OC(=O)C[C@@H](*)O
- CMP-3-deoxy-beta-D-manno-octulosonate [CMP-3-deoxy-β-D-manno-octulosonate(2−)]: CHEBI:85987; formula C17H24N3O15P, charge -2; SMILES Nc1ccn([C@@H]2O[C@H](COP(=O)([O-])O[C@@]3(C(=O)[O-])C[C@@H](O)[C@@H](O)[C@@H]([C@H](O)CO)O3)[C@@H](O)[C@H]2O)c(=O)n1
Right side:
- an alpha-Kdo-(2->4)-alpha-Kdo-(2->6)-lipid IVA [a (Kdo)2-lipid IVA(6−)]: CHEBI:176429; formula C40H56N2O37P2R4, charge -6; SMILES *[C@@H](O)CC(=O)N[C@H]1[C@H](OC[C@H]2O[C@H](OP(=O)([O-])[O-])[C@H](NC(=O)C[C@@H](*)O)[C@@H](OC(=O)C[C@@H](*)O)[C@@H]2O)O[C@H](CO[C@]2(C(=O)[O-])C[C@@H](O[C@]3(C(=O)[O-])C[C@@H](O)[C@@H](O)[C@@H]([C@H](O)CO)O3)[C@@H](O)[C@@H]([C@H](O)CO)O2)[C@@H](OP(=O)([O-])[O-])[C@@H]1OC(=O)C[C@@H](*)O
- CMP [cytidine 5'-monophosphate(2−)]: CHEBI:60377; formula C9H12N3O8P, charge -2; SMILES Nc1ccn([C@@H]2O[C@H](COP(=O)([O-])[O-])[C@@H](O)[C@H]2O)c(=O)n1
- H(+) [hydron]: CHEBI:15378; formula H, charge 1; SMILES [H+]
Reaction SMILES (left to right): *[C@@H](O)CC(=O)N[C@H]1[C@H](OC[C@H]2O[C@H](OP(=O)([O-])[O-])[C@H](NC(=O)C[C@@H](*)O)[C@@H](OC(=O)C[C@@H](*)O)[C@@H]2O)O[C@H](CO[C@]2(C(=O)[O-])C[C@@H](O)[C@@H](O)[C@@H]([C@H](O)CO)O2)[C@@H](OP(=O)([O-])[O-])[C@@H]1OC(=O)C[C@@H](*)O.[H][C@]1([C@H](O)CO)O[C@](OP(=O)([O-])OC[C@H]2O[C@@H](N3C=CC(N)=NC3=O)[C@H](O)[C@@H]2O)(C(=O)[O-])C[C@@H](O)[C@H]1O>>*[C@@H](O)CC(=O)N[C@H]1[C@H](OC[C@H]2O[C@H](OP(=O)([O-])[O-])[C@H](NC(=O)C[C@@H](*)O)[C@@H](OC(=O)C[C@@H](*)O)[C@@H]2O)O[C@H](CO[C@]2(C(=O)[O-])C[C@@H](O[C@]3(C(=O)[O-])C[C@@H](O)[C@@H](O)[C@@H]([C@H](O)CO)O3)[C@@H](O)[C@@H]([C@H](O)CO)O2)[C@@H](OP(=O)([O-])[O-])[C@@H]1OC(=O)C[C@@H](*)O.NC1=NC(=O)N([C@@H]2O[C@H](COP(=O)([O-])[O-])[C@@H](O)[C@H]2O)C=C1.[H+]
Status: approved, chemically balanced.
General form of 1 reaction(s):
- alpha-Kdo-(2->6)-lipid IVA (E. coli) + CMP-3-deoxy-beta-D-manno-octulosonate = alpha-Kdo-(2->4)-alpha-Kdo-(2->6)-lipid IVA (E. coli) + CMP + H(+) (RHEA:28062)

Literature: PMID:8748024, PMID:1577828, PMID:10951204, PMID:1382060

Enzyme classification: EC 2.4.99.13, (Kdo)-lipid IVA 3-deoxy-D-manno-octulosonic acid transferase
Cross-references: MetaCyc RXN-22487
Rhea entry RHEA:69392.
